Category: Chromosomal passenger complex
Organism: Homo sapiens
Source: HGNC, mainclass

Members (4):
- AURKB, BIRC5, CDCA8, INCENP